Pathway figure: LaMer model of nanocrystal nucleation and growth
Paper: Synthesis of Tris(Dimethylamino)Phosphine‐Based InP Quantum Dots and Their Application in Light‐Emitting Diodes: Progress and Perspectives. Zifeng Zhang, et al. Exploration (Beijing). 2026 Jun;6(3). PMC13317693, F2

Caption: (A) LaMer model of nanocrystal nucleation and growth. Reproduced with permission [59]. Copyright 1950, American Chemical Society. (B) Mechanistic pathway for amine‐inhibited InP synthesis. Reproduced with permission [61]. Copyright 2010, John Wiley & Sons. (C) Precursor conversion reactions leading to colloidal InP nanocrystals based on (TMS)3P. Reproduced with permission [62]. Copyright 2013, American Chemical Society. (D) Chemical reaction mechanism for (DMA)3P‐based InP synthesis. Reproduced with permission [55]. Copyright 2016, American Chemical Society. (E) Mechanism for the first In‐P bond formation based on (DMA)3P. Reproduced with permission [63]. Copyright 2016, American Chemical Society
